Organism: Mus musculus
Source: CORUM
Cell line: NIH3T3 cells
Purification: pull down
Reference: PMID 12932319

Subunits (3):
- Raf1 (Raf1 proto-oncogene, serine/threonine kinase): RAF proto-oncogene serine/threonine-protein kinase
- Ppp2ca (protein phosphatase 2 (formerly 2A), catalytic subunit, alpha isoform): Serine/threonine-protein phosphatase 2A catalytic subunit alpha isoform
- Ppp2r1a (protein phosphatase 2, regulatory subunit A, alpha): Serine/threonine-protein phosphatase 2A 65 kDa regulatory subunit A alpha isoform

Complex: Raf1-PP2A core enzyme complex (Ppp2r1a, Ppp2ca), untreated
The examination of the PP2A/Raf-1 interaction by immunoblot analysis revealed that, like KSR1, the association of the dimeric core subunits (A and C) was constitutive, whereas binding of the regulatory B subunit was significantly induced by growth factor treatment.
Functions: protein dephosphorylation; MAPK cascade; cytoplasm
